PF-06687252
Mus musculus, Comparative Toxicogenomics Database, MeSH C000603674

PF-06687252 results in decreased activity of protein:
- Smarca4 (PMID 28973294)

Effects on cell and tissue processes:
- PF-06687252 results in decreased dendrite arborization, in Spinal Cord, Motor Neurons, Cells, Cultured (PMID 28973294)
